# APOM
Organism: Homo sapiens
Protein name: Apolipoprotein M

Receptors in cell-cell communication lists:
1. LRP2 (Low-density lipoprotein receptor-related protein 2): listed by ConnectomeDB2025; inferred from the human pair; PMID 16099815